DACT3 (dapper, antagonist of beta-catenin, homolog 3 (Xenopus laevis))
Signalling relations curated in SPIKE. Organism: Homo sapiens.

- Member of: DACTs (family)
- Interacts with: CSNK1E (IP) [PMID 21718540]; CSNK1D (IP) [PMID 21718540]; DVL1 [PMID 11970895, 16446366]